# tRNA(Gln)
Type: small molecule
Organism: Homo sapiens
Identifier: CHEBI:29168

Targets:
tRNA(Gln) (small molecule) up-regulates the quantity of Gln-tRNA(Gln) (small molecule) as its precursor. PMID 28271488